Riboflavin metabolism in Acinetobacter baumannii ATCC 17978
Subsystem of iACB23LX: Novel high-quality model of A. baumannii ATCC 17978 (BioModels MODEL2309120001), a genome-scale metabolic model of Acinetobacter baumannii ATCC 17978. It holds 12 reactions and 12 genes.

- FMN C17H19N4O9P + H2O → Phosphate + Riboflavin + 2 H+ in the cytosol. Acid phosphatase (FMN) (EC 3.1.3.102, 3.1.3.2), encoded by YP_001083752.1 or YP_001084796.1 or YP_001085080.1.
- D-Ribulose 5-phosphate → 3,4-dihydroxy-2-butanone 4-phosphate + Formate + H+ in the cytosol. 3,4-Dihydroxy-2-butanone-4-phosphate synthase (EC 4.1.99.12), encoded by YP_001083863.1 or YP_001086379.1.
- 4-(1-D-Ribitylamino)-5-aminouracil + 3,4-dihydroxy-2-butanone 4-phosphate → 6,7-Dimethyl-8-(1-D-ribityl)lumazine + 2 H2O + Phosphate + H+ in the cytosol. Riboflavin synthase (EC 2.5.1.78, 2.5.1.9), encoded by YP_001086380.1.
- 2 6,7-Dimethyl-8-(1-D-ribityl)lumazine + 2 H+ → 4-(1-D-Ribitylamino)-5-aminouracil + Riboflavin in the cytosol. Riboflavin synthase (EC 2.5.1.9), encoded by YP_001083300.2.
- ATP + FMN C17H19N4O9P + H+ → FAD + Diphosphate in the cytosol. FMN adenylyltransferase (EC 2.7.7.2), no gene assigned.
- FMN C17H19N4O9P + NADH → H+ + Reduced FMN + NAD+ in the cytosol. FMN reductase (EC 1.5.1.-, 1.5.1.36, 1.5.1.39, 1.5.1.41, 1.5.1.42), encoded by YP_001083116.1 or YP_001083811.1 or YP_001086296.1.
- FMN C17H19N4O9P + NADPH → H+ + Reduced FMN + NADP+ in the cytosol. FMN reductase (EC 1.5.1.-, 1.5.1.38, 1.5.1.39), encoded by YP_001083116.1.
- FMN C17H19N4O9P + NADPH → H+ + Flavin mononucleotide reduced + NADP+ in the cytosol. FMN reductase  NADPH dependent, no gene assigned.
- GTP + 3 H2O → 2 5 Diamino 6 hydroxy 4 5 phosphoribosylamino pyrimidine + Formate + 2 H+ + Diphosphate in the cytosol. GTP cyclohydrolase II, encoded by YP_001086106.1 or YP_001086379.1.
- 2 5 Diamino 6 hydroxy 4 5 phosphoribosylamino pyrimidine + H2O + H+ → 5-Amino-6-(5'-phosphoribosylamino)uracil + Ammonium in the cytosol. Diaminohydroxyphosphoribosylaminopyrimidine deaminase, encoded by YP_001083298.1.
- 5-Amino-6-(5'-phosphoribosylamino)uracil + H+ + NADPH → 5-Amino-6-(5'-phosphoribitylamino)uracil + NADP+ in the cytosol. 5-amino-6-(5-phosphoribosylamino)uracil reductase (EC 1.1.1.193), encoded by YP_001083298.1.
- 5-Amino-6-(5'-phosphoribitylamino)uracil + H2O → 4-(1-D-Ribitylamino)-5-aminouracil + Phosphate in the cytosol. Pyrimidine phosphatase (EC 3.1.3.-, 3.1.3.104), encoded by YP_001083752.1.

Genes: YP_001083752.1, YP_001084796.1, YP_001085080.1, YP_001083298.1, YP_001083863.1, YP_001086379.1, YP_001083116.1, YP_001083811.1, YP_001086296.1, YP_001086106.1, YP_001086380.1, YP_001083300.2